Pathway figure: Current concept of the signaling pathway underlying the Beta-adrenergic regulation of CaV1
Paper: Tripartite interactions of PKA catalytic subunit and C-terminal domains of cardiac Ca2+ channel may modulate its β-adrenergic regulation. Shimrit Oz, et al. BMC Biol. 2024;22(NA). PMC11603854, F1
Automatic matches of the figure's words to Homo sapiens gene names (unchecked): CS, CBS, DCT

Caption: The current concept of the signaling pathway underlying the β-adrenergic regulation of CaV1.2 in cardiomyocytes. The cascade is initiated by the binding of an agonist (e.g., epinephrine or norepinephrine; depicted as a small green circle) to a β-adrenergic receptor (βAR) which, in turn, activates the G protein Gs by catalyzing GDP-GTP exchange at the Gαs subunit followed by separation of the latter from the Gβγ subunit. The GTP-bound Gαs, alone or in concert with Gβγ, activates adenylyl cyclase (AC), promoting the conversion of ATP to cAMP. cAMP activates PKA, causing the dissociation of its regulatory (RS) from catalytic (CS) subunits. CS phosphorylates several targets including CaV1.2α1 and CaVβ subunits, but the most important target in CaV1.2 regulation appears to be the Rad protein. Phosphorylation of Rad removes the constitutive inhibition that it exerts upon channel activity, through separation of Rad from CaVβ. According to the classical prevalent scheme: before activation, the PKA holoenzyme is associated with the CaV1.2α1 subunit via an AKAP protein that strongly binds PKAR (the binding main sites for most AKAPs are in the dCT of CaV1.2α1); however, as detailed in the text, AKAPs are probably not strictly required in cardiomyocytes. The scheme also shows the auxiliary subunits of CaV1.2 and the cytosolic domain of CaV1.2α1: N-terminus (NT), C-terminus (CT) (with dCT colored dark mustard), and intracellular loops (shown in light gray). Also indicated are the approximate CT proteolytic cleavage site (scissors), major PKA phosphorylation sites in the CT (S1700 and S1928), and the DCRD, CBS, and PCRD domains
